Complex: Neuronal nicotinic acetylcholine receptor complex, alpha2-beta2
Organism: Rattus norvegicus
Complex Portal accession: CPX-178
Also called: neuronal nicotinic acetylcholine-gated ion channel complex; neuronal nicotinic acetylcholine-gated cation channel complex; neuronal nicotinic acetylcholine-gated receptor complex; neuronal nicotinic acetylcholine-gated receptor-channel complex; neuronal nicotinic cholinergic receptor complex, alpha2-beta2; neuronal acetylcholine receptor; alpha2-beta2; ionotropic acetylcholine receptor complex
Assembly: Heteropentamer

A ligand-gated ion channel receptor complex that is sensitive to endogenous achetylcholine and exogenous nicotinic agents. Ligand binding causes a conformational change of the receptor resulting in the formation of a pore that is permeable to Na+ and/or Ca2+ (inward) and K+ (outward) thereby depolarising the neuron. Mediates fast, short-lived synaptic transmission of neurotransmitters. Mainly found in optic lobe. Upregulated by pro-inflammatory cytokines, like TNF-alpha.

Properties: Pentamer with probable stoichiometry of 2:3 or 3:2. The alpha subunit always supplies the ‘plus’-side of the ligand binding interface and determines ligand affinity whilst any subunit can supply the ‘minus’-binding side which determines ligand selectivity. At least two ligand binding sides are present. Each subunit has four transmembrane domains and the transmembrane domains 2 line the channel influencing channel conductance and ion selectivity. Signal sequences guide cotranslational assembly in the ER membrane. Palmitoylation of cysteine residues during assembly influence cell-specific expression on the plasma membrane. N-linked, NH2-terminal glycosylation is required for insertion into the plasma membrane. Phosphorylation of the cytoplasmic loop regulates assembly, expression and function. MW ~290 kD for pentamer.

Gene Ontology: nicotinic acetylcholine-gated receptor-channel complex (GO:0005892); membrane depolarization (GO:0051899); acetylcholine-gated cation channel activity (GO:0022848); acetylcholine binding (GO:0042166)

Components:
- Chrna2 processed chain (Neuronal acetylcholine receptor subunit alpha-2, UniProt P12389-PRO_0000000343)
- Chrnb2 processed chain (Neuronal acetylcholine receptor subunit beta-2, UniProt P12390-PRO_0000000381)

Ligands: nicotine (CHEBI:18723); acetylcholine (CHEBI:15355)
ChEMBL targets: CHEMBL1907592
Evidence: biological system reconstruction evidence based on paralogy evidence used in manual assertion (ECO:0005546)
References: PMID 19126755, PMID 22309577, PMID 19481063, PMID 10353988, PMID 25460185, PMID 10908297